ent-kaur-16-en-19-ol (cpd38987) in ModelSEED biochemistry

formula C20H32O, charge 0; SMILES C=C1C[C@@]23CC[C@@H]4[C@](C)(CO)CCC[C@@]4(C)[C@@H]2CC[C@H]1C3; InChIKey TUJQVRFWMWRMIO-GNVSMLMZSA-N

ChEBI 15416

Formed in:
- O2 + ent-Kaurene + reduced [NADPH--hemoprotein reductase] <=> H2O + H+ + ent-kaur-16-en-19-ol + oxidized [NADPH--hemoprotein reductase] (rxn48804)
- O2 + 2 H+ + ent-Kaurene + 2 reduced [2Fe-2S]-[ferredoxin] <=> H2O + ent-kaur-16-en-19-ol + 2 oxidized [2Fe-2S]-[ferredoxin] (rxn55074)
Consumed in:
- O2 + ent-kaur-16-en-19-ol + reduced [NADPH--hemoprotein reductase] <=> 2 H2O + H+ + ent-kaur-16-en-19-al + oxidized [NADPH--hemoprotein reductase] (rxn49403)
- O2 + 2 H+ + ent-kaur-16-en-19-ol + 2 reduced [2Fe-2S]-[ferredoxin] <=> 2 H2O + ent-kaur-16-en-19-al + 2 oxidized [2Fe-2S]-[ferredoxin] (rxn55075)